GMEB2 (Homo sapiens): relations recorded in Comparative Toxicogenomics Database
This database curates links between chemicals and genes. Its gene-to-gene pairs are inferred by rule, often only because both genes are linked to the same chemical, so the cited papers may not show a direct effect.

GMEB2 is affected by 2-methylcholine [PMID 21179406]; Arsenic [PMID 25304211]; CGP 52608 [PMID 28238834]; N(alpha)-methyl-L-tryptophan [PMID 31054353]; aflatoxin B1 [PMID 30157460]; benzene [PMID 19162166]; benzo[a]pyrene [PMID 30157460]; carbamazepine [PMID 25979313]; cisplatin [PMID 27392435]; coumarin [PMID 35688186]; cyclosporin A [PMID 25562108]; doxorubicin [PMID 29803840]; methyl methanesulfonate [PMID 23649840]; trichostatin A [PMID 24935251]; valproic acid [PMID 17292431, 22083351, 24935251, 25979313, 28001369, 29154799]; vorinostat [PMID 22083351].
GMEB2 is in a complex with RORA.